N-glycan metabolism in Homo sapiens
Subsystem of Recon3D, a genome-scale metabolic model of Homo sapiens. It holds 6 reactions and 6 genes.

- Diphosphate + Trans,trans,cis-Geranylgeranyl diphosphate <-> Dimethylallyl diphosphate + Farnesyl diphosphate in the cytosol. (2E, 6E)-Farnesyl Diphosphate Synthase, encoded by GGPS1 or FDPS.
- Dehydrodolichol diphosphate, human liver homolog + 20 H+ -> Dolichol diphosphate, human liver homolog in the cytosol. HMR 7255, no gene assigned.
- 0.1 Dolichol diphosphate, human liver homolog + H2O -> 0.1 Dolichol phosphate, human liver homolog + H+ + Phosphate in the cytosol. Dolichyl-Diphosphate Phosphohydrolase, encoded by DOLPP1.
- 0.1 Dolichol phosphate, human liver homolog + UDPglucose -> 0.1 Dolichyl beta-D-glucosyl phosphate, human liver homolog + UDP in the endoplasmic reticulum. UDPglucose:Dolichyl-Phosphate Beta-D-Glucosyltransferase, encoded by ALG5.
- ((N-acetyl-D-glucosaminyl)5-(alpha-D-mannosyl)2-beta-D-mannosyl-diacetylchitobiosyl)-L-asparagine (protein) + UDP-N-acetyl-D-glucosamine -> (GlcNAc)6 (Man)3 (Asn)1 + H+ + UDP in the golgi apparatus. HMR 7328, encoded by MGAT5.
- (GlcNAc)6 (Man)3 (Asn)1 + UDP-N-acetyl-D-glucosamine -> (GlcNAc)7 (Man)3 (Asn)1 + H+ + UDP in the golgi apparatus. Alpha-1, 6-Mannosyl-Glycoprotein 4-Beta-N-Acetylglucosaminyltransferase, encoded by MGAT4C.

Genes: DOLPP1, GGPS1, FDPS, ALG5, MGAT5, MGAT4C